A drug

Properties
  Formula: C19H20BrN2O4P
  Exact mass: 450.0344
  Mol weight: 451.25

Efficacy
  Anti-atherosclerotic, Antidiabetic, Antidyslipidemia, Antiobesity, Lipoprotein lipase (LPL) activator

Targets
  LPL

Pathways of the targets
  Glycerolipid metabolism (hsa00561)
  PPAR signaling pathway (hsa03320)
  Cholesterol metabolism (hsa04979)

Name of this drug: Ibrolipim (USAN/INN)
KEGG drug D03747

Classification
  Target-based classification of drugs > Enzymes > Hydrolases (EC3) > Carboxylic-ester hydrolases > LPL

Comment
  Antiatherogenic, Antiobesity, Antidyslipidemia, Anticachexia, And antidiabetes/syndrome X

Cross-references
  CAS: 133208-93-2
  PubChem: 17397836
  LigandBox: D03747
  NIKKAJI: J692.960E
